Curated chemical-gene interactions, Comparative Toxicogenomics Database
Organism: Homo sapiens

The compound results in decreased expression of mRNA:
- MMP2, MMP9, PTGS2, VEGFA (PMID 20424515)

The compound results in decreased expression of protein:
- MMP2, MMP9, PTGS2, VEGFA (PMID 20424515)

The compound results in decreased secretion of protein:
- MMP2, MMP9 (PMID 20424515)

The compound binds to protein:
- ADRB2 (PMID 10372227)

The compound results in decreased activity of protein:
- KCNH2 (PMID 16314852)

Interactions in context:
- the compound inhibits the reaction [Formoterol Fumarate results in decreased expression of ACTA2 protein] (PMID 21603974)
- the compound binds to and results in decreased activity of ADRB1 protein (PMID 14730417)
- [the compound binds to and results in decreased activity of ADRB1 protein] which results in decreased abundance of Cyclic AMP (PMID 14730417)
- the compound inhibits the reaction [cyanopindolol binds to ADRB1 protein] (PMID 14730417)
- [the compound binds to ADRB2 protein] which results in decreased abundance of Cyclic AMP (PMID 17925438)
- the compound binds to and results in decreased activity of ADRB2 protein (PMID 10952688, 14730417, 16036225)
- [the compound binds to and results in decreased activity of ADRB2 protein] inhibits the reaction [Nicotine results in increased abundance of Dinoprostone] (PMID 17369603)
- [the compound binds to and results in decreased activity of ADRB2 protein] inhibits the reaction [Nicotine results in increased expression of PTGS2] (PMID 17369603)
- [the compound binds to and results in decreased activity of ADRB2 protein] inhibits the reaction [Nicotine results in increased expression of PTGS2 protein] (PMID 17003101)
- [the compound binds to and results in decreased activity of ADRB2 protein] inhibits the reaction [Nicotine results in increased phosphorylation of MAPK1 protein] (PMID 17003101)
- [the compound binds to and results in decreased activity of ADRB2 protein] inhibits the reaction [Nicotine results in increased phosphorylation of MAPK3 protein] (PMID 17003101)
- [the compound binds to and results in decreased activity of ADRB2 protein] which results in decreased abundance of Cyclic AMP (PMID 14730417)
- [the compound binds to and results in decreased activity of ADRB2 protein] which results in decreased susceptibility to Nicotine (PMID 17003101, 17369603)
- [the compound co-treated with ADRB2 protein] results in increased expression of GNAS protein (PMID 10455254)
- [the compound co-treated with ADRB2 protein] results in increased expression of GRK2 protein (PMID 10455254)
- the compound inhibits the reaction [Albuterol binds to and results in increased activity of ADRB2 protein] (PMID 12920204)
- the compound inhibits the reaction [[Albuterol binds to and results in increased activity of ADRB2 protein] which results in increased abundance of Cyclic AMP] (PMID 12920204)
- the compound inhibits the reaction [Albuterol results in increased activity of ADRB2 protein] (PMID 34601065)
- the compound inhibits the reaction [bitolterol results in increased activity of ADRB2 protein] (PMID 34601065)
- the compound inhibits the reaction [[Carvedilol binds to ADRB2 protein] which results in increased phosphorylation of MAPK1 protein] (PMID 17925438)
- the compound inhibits the reaction [[Carvedilol binds to ADRB2 protein] which results in increased phosphorylation of MAPK3 protein] (PMID 17925438)
- the compound inhibits the reaction [Carvedilol promotes the reaction [ADRB2 protein binds to ARRB2 protein]] (PMID 17925438)
- the compound inhibits the reaction [cimaterol results in increased activity of ADRB2 protein] (PMID 34601065)
- the compound inhibits the reaction [clenproperol results in increased activity of ADRB2 protein] (PMID 34601065)
- the compound inhibits the reaction [cyanopindolol binds to ADRB2 protein] (PMID 14730417)
- the compound inhibits the reaction [Epinephrine binds to and results in increased activity of ADRB2 protein] (PMID 12920204)
- the compound inhibits the reaction [[Epinephrine binds to and results in increased activity of ADRB2 protein] which results in increased abundance of Cyclic AMP] (PMID 12920204)
- the compound inhibits the reaction [Epinephrine results in increased activity of ADRB2 protein] (PMID 30155694)
- the compound inhibits the reaction [Fenoterol results in increased activity of ADRB2 protein] (PMID 34601065)
- the compound inhibits the reaction [Formoterol Fumarate affects the expression of ADRB2 mRNA] (PMID 24705868)
- the compound inhibits the reaction [Iodocyanopindolol binds to ADRB2 protein] (PMID 10344530)
- the compound inhibits the reaction [Isoproterenol binds to and results in increased activity of ADRB2 protein] (PMID 12920204, 16036225)
- the compound inhibits the reaction [[Isoproterenol binds to and results in increased activity of ADRB2 protein] which results in increased abundance of Cyclic AMP] (PMID 12920204)
- the compound inhibits the reaction [Isoproterenol results in increased activity of ADRB2 protein] (PMID 34601065)
- the compound inhibits the reaction [olodaterol affects the expression of ADRB2 mRNA] (PMID 24705868)
- the compound inhibits the reaction [Terbutaline binds to and results in increased activity of ADRB2 protein] (PMID 12920204)
- the compound inhibits the reaction [[Terbutaline binds to and results in increased activity of ADRB2 protein] which results in increased abundance of Cyclic AMP] (PMID 12920204)
- the compound inhibits the reaction [Terbutaline results in increased activity of ADRB2 protein] (PMID 34601065)
- the compound binds to and results in decreased activity of ADRB3 protein (PMID 14730417)
- [the compound binds to and results in decreased activity of ADRB3 protein] which results in decreased abundance of Cyclic AMP (PMID 14730417)
- the compound binds to and results in increased activity of ADRB3 protein (PMID 1682311)
- the compound inhibits the reaction [cyanopindolol binds to ADRB3 protein] (PMID 14730417)
- the compound inhibits the reaction [Isoproterenol results in increased expression of ALPP mRNA] (PMID 16036225)
- [the compound co-treated with Gemcitabine] results in increased expression of BAX protein (PMID 21570961)
- [the compound co-treated with Gemcitabine] results in decreased expression of BCL2 protein (PMID 21570961)
- the compound inhibits the reaction [1-nitropyrene results in increased secretion of CXCL8 protein] (PMID 24904980)
- the compound inhibits the reaction [Benzo(a)pyrene results in increased expression of CYP1B1 mRNA] (PMID 22167199)
- the compound inhibits the reaction [olodaterol results in decreased expression of EDN1 mRNA] (PMID 22796455)
- the compound inhibits the reaction [Albuterol inhibits the reaction [IL5 protein results in increased abundance of Superoxides]] (PMID 16238794)
- the compound results in decreased activity of [KCNH2 protein binds to KCNH2 protein] (PMID 15679475)
- the compound inhibits the reaction [Terbutaline inhibits the reaction [Shiga Toxin results in increased expression of MAPK1 protein]] (PMID 11675405)
- the compound inhibits the reaction [Terbutaline inhibits the reaction [Shiga Toxin results in increased expression of MAPK3 protein]] (PMID 11675405)
- the compound inhibits the reaction [Albuterol results in decreased expression of RB1 protein] (PMID 16446544)
- the compound inhibits the reaction [Epinephrine results in increased activity of REN protein] (PMID 6314140)
- the compound inhibits the reaction [Terbutaline inhibits the reaction [Shiga Toxin results in increased expression of TNF protein]] (PMID 11675405)

Effects on cell and tissue processes:
- the compound promotes the reaction [Gemcitabine results in increased apoptotic process], in Pancreas, Cell Line, Tumor (PMID 21570961)
- [the compound binds to and results in decreased activity of ADRB2 protein] inhibits the reaction [Nicotine results in increased cell population proliferation], in HT29 Cells (PMID 17498763)
- the compound promotes the reaction [Gemcitabine results in decreased cell population proliferation], in Pancreas, Cell Line, Tumor (PMID 21570961)
- the compound inhibits the reaction [[Albuterol results in increased activity of ADRB2 protein] which results in increased positive regulation of CREB transcription factor activity], in HEK293 Cells (PMID 34601065)
- the compound inhibits the reaction [[bitolterol results in increased activity of ADRB2 protein] which results in increased positive regulation of CREB transcription factor activity], in HEK293 Cells (PMID 34601065)
- the compound inhibits the reaction [[cimaterol results in increased activity of ADRB2 protein] which results in increased positive regulation of CREB transcription factor activity], in HEK293 Cells (PMID 34601065)
- the compound inhibits the reaction [[clenproperol results in increased activity of ADRB2 protein] which results in increased positive regulation of CREB transcription factor activity], in HEK293 Cells (PMID 34601065)
- the compound inhibits the reaction [[Fenoterol results in increased activity of ADRB2 protein] which results in increased positive regulation of CREB transcription factor activity], in HEK293 Cells (PMID 34601065)
- the compound inhibits the reaction [[Isoproterenol results in increased activity of ADRB2 protein] which results in increased positive regulation of CREB transcription factor activity], in HEK293 Cells (PMID 34601065)
- the compound inhibits the reaction [[Terbutaline results in increased activity of ADRB2 protein] which results in increased positive regulation of CREB transcription factor activity], in HEK293 Cells (PMID 34601065)
- the compound affects the reaction [Prenalterol results in increased regulation of heart rate], in Cardiovascular System (PMID 10367588)
- the compound inhibits the reaction [Albuterol results in increased regulation of heart rate], in Cardiovascular System (PMID 10367588)

Compound: ICI 118551 (MeSH C026777)
